Type: small molecule
Organism: Homo sapiens

Targets:
[this small molecule] up-regulates the activity of AR by binding. PMID 27057074

Regulator: androgen
Identifier: CHEBI:50113